Kinetic measurements of one enzymatic reaction
Homo sapiens: enzyme, SLC22A1 (O15245). Source: Amino acids in transmembrane helix 1 confer major functional differences between human and mouse orthologs of the polyspecific membrane transporter OCT1 (PMID 35469921).
  forward direction
Mus musculus: enzyme, Slc22a1 (O08966). Source: Amino acids in transmembrane helix 1 confer major functional differences between human and mouse orthologs of the polyspecific membrane transporter OCT1 (PMID 35469921).
  forward direction

Reaction: Ranitidine <-> Ranitidine (SABIO-RK)